# hsa-miR-16-1*
Organism: Homo sapiens
Identifier: MIMAT0004489

Regulation collected from pathway and interaction resources:
1. MYC (Myc proto-oncogene protein) represses transcription of hsa-miR-16-1* [TransmiR; PMID 18066065, 19211792]
2. E2F1 (Transcription factor E2F1) induces transcription of hsa-miR-16-1* [TransmiR; PMID 21454377]
3. PAX5 (Paired box protein Pax-5) represses transcription of hsa-miR-16-1* [TransmiR; PMID 23995789]
4. REPIN1 (DNA-binding protein REPIN1) represses transcription of hsa-miR-16-1* [TransmiR; PMID 24285725]
5. STAT3 (Signal transducer and activator of transcription 3) induces transcription of hsa-miR-16-1* [TransmiR; PMID 23725032]
6. TP53 (Cellular tumor antigen p53) induces transcription of hsa-miR-16-1* [TransmiR; PMID 21205967]